NAD(+) biosynthesis in Frankia casuarinae (strain DSM 45818 / CECT 9043 / HFP020203 / CcI3)

Class: Cofactor biosynthesis

Sub-pathway: deamido-NAD(+) from nicotinate D-ribonucleotide
Step 1 of 1: Probable nicotinate-nucleotide adenylyltransferase, gene nadD (Francci3_1232), UniProt Q2JDN2, EC 2.7.7.18
  nicotinate beta-D-ribonucleotide + ATP + H(+) = deamido-NAD(+) + diphosphate [RHEA:22860]
  Evidence for the pathway: by sequence model
